Pathway: [NiFe] hydrogenase maturation
Organism: Escherichia coli O157:H7

Class: Protein modification

Member: Hydrogenase maturation factor HybG, gene hybG (Z4344), UniProt P0AAM9
  Function: Involved in the maturation of [NiFe] hydrogenases. Involved in the biosynthesis of the Fe(CN)(2)CO cofactor. HybG delivers iron-bound CO(2) to HypD where reduction to CO probably occurs. In complex with HypD, accepts the cyanide ligand generated by HypF and HypE, and also coordinates the carbon monoxide ligand.
  Evidence for the pathway: by similarity
Member: Hydrogenase maturation factor HypC, gene hypC (Z4037), UniProt P0AAM5
  Function: Involved in the maturation of [NiFe] hydrogenases. Involved in the biosynthesis of the Fe(CN)(2)CO cofactor. HypC delivers iron-bound CO(2) to HypD where reduction to CO probably occurs. In complex with HypD, accepts the cyanide ligand generated by HypF and HypE, and also coordinates the carbon monoxide ligand.
  Evidence for the pathway: by similarity
